# fumarate hydratase subunit alpha
KEGG ortholog K01677
Symbol: fumA
EC: 4.2.1.2

[Reactions catalysed]
* (S)-Malate <=> Fumarate + H2O (R01082)

[Pathways]
* Citrate cycle (TCA cycle) (map00020)
* Pyruvate metabolism (map00620)
* Carbon fixation pathways in prokaryotes (map00720)
* Metabolic pathways (map01100)
* Biosynthesis of secondary metabolites (map01110)
* Microbial metabolism in diverse environments (map01120)
* Carbon metabolism (map01200)

[Modules]
* Citrate cycle (TCA cycle, Krebs cycle) (M00009)
* Citrate cycle, second carbon oxidation, 2-oxoglutarate => oxaloacetate (M00011)
* Reductive citrate cycle (Arnon-Buchanan cycle) (M00173)
* Dicarboxylate-hydroxybutyrate cycle (M00374)
* Incomplete reductive citrate cycle, acetyl-CoA => oxoglutarate (M00620)
* Methylcitrate cycle (M00982)

[Functional classification]
* Enzymes > 4. Lyases > 4.2  Carbon-oxygen lyases > 4.2.1  Hydro-lyases > 4.2.1.2  fumarate hydratase

[Cross-references]
* COG: COG1951
* GO: 0004333
